Ligand: vascular endothelial growth factor (VEGFA)
Organism: Homo sapiens

Receptors in cell-cell communication lists:
- FLT1 / KDR: listed by Kirouac 2010